# energy-converting hydrogenase B subunit K
KEGG ortholog K14120
Symbol: ehbK

Functional classification
  KEGG Orthology (KO) > Not Included in Pathway or Brite > Unclassified: metabolism > Energy metabolism

Cross-references
  COG: COG1145

References
  Thauer RK et al. Methanogenic archaea: ecologically relevant differences in energy conservation. Nat Rev Microbiol 6:579-91 (2008) doi:10.1038/nrmicro1931
  Tersteegen A and Hedderich R. Methanobacterium thermoautotrophicum encodes two multisubunit membrane-bound [NiFe] hydrogenases. Transcription of the operons and sequence analysis of the deduced proteins. Eur J Biochem 264:930-43 (1999) doi:10.1046/j.1432-1327.1999.00692.x
  Anderson I et al. Genomic characterization of methanomicrobiales reveals three classes of methanogens. PLoS One 4:e5797 (2009) doi:10.1371/journal.pone.0005797
